Caption: Proposed carotenoid biosynthetic pathway (4-4′ diapocarotenoids C30 carotenoid-based) in the genus Exiguobacterium.∗Diapophytoene synthase (crtM) annotated as phytoene synthase. ∗∗Diapophytoene desaturase (crtN) annotated as phytoene desaturase. ∗∗∗Diapophytoene desaturase (crtNb) annotated as phytoene desaturase.
Paper: The Complete Genome and Physiological Analysis of the Eurythermal Firmicute Exiguobacterium chiriqhucha Strain RW2 Isolated From a Freshwater Microbialite, Widely Adaptable to Broad Thermal, pH, and Salinity Ranges. Richard Allen White, et al. Front Microbiol. 2018;9:3189. PMC6331483, F6
Pathway figure: Proposed carotenoid biosynthetic pathway (4-4′ diapocarotenoids C30 carotenoid-based) in the genus Exiguobacterium.∗Diapophytoene synthase (crtM) annotated as phytoene synthase
